Left side:
- a 1-acyl-2-(5Z,8Z,11Z,14Z-eicosatetraenoyl)-sn-glycero-3-phospho-(1D-myo-inositol) [1-acyl-2-arachidonoyl-sn-glycero-3-phospho-1D-myo-inositol(1−)]: CHEBI:75243; formula C30H47O13PR, charge -1; SMILES *C(=O)OC[C@H](COP(=O)([O-])O[C@@H]1[C@H](O)[C@H](O)[C@@H](O)[C@H](O)[C@H]1O)OC(=O)CCC/C=C\C/C=C\C/C=C\C/C=C\CCCCC
- H2O [water]: CHEBI:15377; formula H2O, charge 0; SMILES O
Right side:
- 2-(5Z,8Z,11Z,14Z-eicosatetraenoyl)-sn-glycero-3-phospho-(1D-myo-inositol) [2-arachidonoyl-sn-glycero-3-phospho-(1D-myo-inositol)(1−)]: CHEBI:193055; formula C29H48O12P, charge -1; SMILES CCCCC/C=C\C/C=C\C/C=C\C/C=C\CCCC(=O)O[C@H](CO)COP(=O)([O-])O[C@@H]1[C@H](O)[C@H](O)[C@@H](O)[C@H](O)[C@H]1O
- a fatty acid [fatty acid anion]: CHEBI:28868; formula CO2R, charge -1; SMILES *C(=O)[O-]
- H(+) [hydron]: CHEBI:15378; formula H, charge 1; SMILES [H+]
Reaction SMILES (left to right): *C(=O)OC[C@H](COP(=O)([O-])O[C@@H]1[C@H](O)[C@H](O)[C@@H](O)[C@H](O)[C@H]1O)OC(=O)CCC/C=C\C/C=C\C/C=C\C/C=C\CCCCC.[H]O[H]>>CCCCC/C=C\C/C=C\C/C=C\C/C=C\CCCC(=O)O[C@H](CO)COP(=O)([O-])O[C@@H]1[C@H](O)[C@H](O)[C@@H](O)[C@H](O)[C@H]1O.*C(=O)[O-].[H+]
Status: approved, chemically balanced.

Enzymes curated in Swiss-Prot (3 proteins, 3 organisms):
- Homo sapiens (Human): DDHD1, Phospholipase DDHD1 (Q8NEL9; physiological direction left-to-right; experimental; PMID:20359546, PMID:37189713)
- Bos taurus (Bovine): DDHD1, Phospholipase DDHD1 (O46606; physiological direction left-to-right; by similarity)
- Mus musculus (Mouse): Ddhd1, Phospholipase DDHD1 (Q80YA3; physiological direction left-to-right; curator inference; PMID:30221923)

Literature: PMID:20359546

These participants make up RHEA:73971: a 1-acyl-2-(5Z,8Z,11Z,14Z-eicosatetraenoyl)-sn-glycero-3-phospho-(1D-myo-inositol) + H2O = 2-(5Z,8Z,11Z,14Z-eicosatetraenoyl)-sn-glycero-3-phospho-(1D-myo-inositol) + a fatty acid + H(+)
Gene Ontology function: GO:0008970 glycerophospholipid phospholipase A1 activity
Cross-references: MetaCyc RXN-20521
Specific form of: a 1,2-diacyl-sn-glycero-3-phospho-(1D-myo-inositol) + H2O = a 2-acyl-sn-glycero-3-phospho-D-myo-inositol + a fatty acid + H(+) (RHEA:35263)
General form of 2 reaction(s):
- 1-octadecanoyl-2-(5Z,8Z,11Z,14Z-eicosatetraenoyl)-sn-glycero-3-phospho-(1D-myo-inositol) + H2O = 2-(5Z,8Z,11Z,14Z-eicosatetraenoyl)-sn-glycero-3-phospho-(1D-myo-inositol) + octadecanoate + H(+) (RHEA:73967)
- 1-(9Z-octadecenoyl)-2-(5Z,8Z,11Z,14Z-eicosatetraenoyl)-sn-glycero-3-phospho-1D-myo-inositol + H2O = 2-(5Z,8Z,11Z,14Z-eicosatetraenoyl)-sn-glycero-3-phospho-(1D-myo-inositol) + (9Z)-octadecenoate + H(+) (RHEA:76975)
